MNXR145060: Glutamine-tRNA ligase

Reaction: diphosphate + AMP + L-Glutaminyl-tRNA(Gln) = L-glutamine + ATP + a tRNAGln
Not balanced or not checked.
Compounds:
- diphosphate (MNXM11; chebi:33019), HO7P2, charge -3, SMILES [H]OP(=O)([O-])OP(=O)([O-])[O-]
- AMP (MNXM728294; chebi:456215), C10H12N5O7P, charge -2, SMILES NC1=NC=NC2=C1N=CN2[C@@H]1O[C@H](COP(=O)([O-])[O-])[C@@H](O)[C@H]1O
- L-Glutaminyl-tRNA(Gln) (MNXM741205; biggM:glntrna), C15H21N7O5*, charge 1, SMILES [*]CC1OC(N2C=NC3=C2N=CN=C3N)C(OC(=O)C([NH3+])CCC(N)=O)C1O
- L-glutamine (MNXM37; chebi:58359), C5H10N2O3, charge 0, SMILES NC(=O)CC[C@H]([NH3+])C(=O)[O-]
- ATP (MNXM3; chebi:30616), C10H12N5O13P3, charge -4, SMILES NC1=NC=NC2=C1N=CN2[C@@H]1O[C@H](COP(=O)([O-])OP(=O)([O-])OP(=O)([O-])[O-])[C@@H](O)[C@H]1O
- a tRNAGln (MNXM71; metacycM:GLN-tRNAs), C28H34N11O21P3*, charge -3, SMILES [*]OP(=O)([O-])OC[C@H]1O[C@@H](N2C=CC(N)=NC2=O)[C@H](O)[C@@H]1OP(=O)([O-])OC[C@H]1O[C@@H](N2C=CC(N)=NC2=O)[C@H](O)[C@@H]1OP(=O)([O-])OC[C@H]1O[C@@H](N2C=NC3=C(N)N=CN=C32)[C@H](O)[C@@H]1O
EC numbers: 6.1.1.18 (glutamine--tRNA ligase)

The same reaction in each source database:
- BiGG GLNTL_h (Glutamine-tRNA ligase): AMP C10H12N5O7P + Diphosphate + L-Glutaminyl-tRNA(Gln) = ATP C10H12N5O13P3 + L-Glutamine + TRNA(Gln)
- BiGG GLNTRS (Glutaminyl-tRNA synthetase): AMP C10H12N5O7P + L-Glutaminyl-tRNA(Gln) + Diphosphate = ATP C10H12N5O13P3 + L-Glutamine + TRNA(Gln)
